Reaction: 6-(methylsulfanyl)hexyl-desulfoglucosinolate (MNXM10374) + UDP (MNXM1102128) + H(+) (MNXM1) = UDP-alpha-D-glucose (MNXM1364019) + (Z)-omega-(methylsulfanyl)heptyl-thiohydroximate (MNXM8211)
Mass and charge balanced.
Compounds:
- 6-(methylsulfanyl)hexyl-desulfoglucosinolate (MNXM10374; metacycM:CPDQT-417), C14H27NO6S2, charge 0, SMILES CSCCCCCC/C(=N/O)S[C@@H]1O[C@H](CO)[C@@H](O)[C@H](O)[C@H]1O
- UDP (MNXM1102128; chebi:58223), C9H11N2O12P2, charge -3, SMILES O=C1C=CN([C@@H]2O[C@H](COP(=O)([O-])OP(=O)([O-])[O-])[C@@H](O)[C@H]2O)C(=O)N1
- H(+) (MNXM1; mnx:PROTON), H, charge 1, SMILES [H+]
- UDP-alpha-D-glucose (MNXM1364019; chebi:58885), C15H22N2O17P2, charge -2, SMILES O=C1C=CN([C@@H]2O[C@H](COP(=O)([O-])OP(=O)([O-])O[C@H]3O[C@H](CO)[C@@H](O)[C@H](O)[C@H]3O)[C@@H](O)[C@H]2O)C(=O)N1
- (Z)-omega-(methylsulfanyl)heptyl-thiohydroximate (MNXM8211; metacycM:CPDQT-413), C8H17NOS2, charge 0, SMILES CSCCCCCC/C(S)=N/O

The same reaction in each source database:
- MetaCyc: UDP-alpha-D-glucose + (Z)-omega-(methylsulfanyl)heptyl-thiohydroximate => H+ + 6-(methylsulfanyl)hexyl-desulfoglucosinolate + UDP
- ModelSEED: H+ + 7-methylthioheptylhydroximate + UDP-GLUCOSE = UDP + 6-methylthiohexyldesulfoglucosinolate
- ModelSEED: UDP-glucose + H+ + 7-methylthioheptylhydroximate = UDP + 6-methylthiohexyldesulfoglucosinolate

Names: RXNQT-4326.c; RXNQT-4326.c.metaexp.CPD-12575; N-hydroxythioamide S-beta-glucosyltransferase
EC numbers: 2.4.1.195 (N-hydroxythioamide S-beta-glucosyltransferase)
Source identifiers: MetaCyc RXNQT-4326, ModelSEED rxn27050, ModelSEED rxn37541
MetaNetX MNXR144163
